MNXR191928: reaction in the MetaNetX namespace

Reaction: D-ribose (MNXM1108051) + (R)-lipoate (MNXM1371179) + arsenite (MNXM739272) = (R)-dihydrolipoate (MNXM1370825) + H(+) (MNXM1) + ribose-1-arsenate (MNXM727860)
Mass and charge balanced.
Compounds:
- D-ribose (MNXM1108051; chebi:47013), C5H10O5, charge 0, SMILES OC[C@H]1OC(O)[C@H](O)[C@@H]1O
- (R)-lipoate (MNXM1371179; chebi:83088), C8H13O2S2, charge -1, SMILES O=C([O-])CCCC[C@@H]1CCSS1
- arsenite (MNXM739272; chebi:29242), H2AsO3, charge -1, SMILES [H]O[As]([O-])O[H]
- (R)-dihydrolipoate (MNXM1370825; chebi:83093), C8H15O2S2, charge -1, SMILES O=C([O-])CCCC[C@@H](S)CCS
- H(+) (MNXM1; mnx:PROTON), H, charge 1, SMILES [H+]
- ribose-1-arsenate (MNXM727860; metacycM:RIBOSE-1-ARSENATE), C5H9AsO8, charge -2, SMILES O=[As]([O-])([O-])O[C@H]1O[C@H](CO)[C@@H](O)[C@H]1O

The same reaction in each source database:
- ModelSEED rxn43590: H+ + Dihydrolipoate + ribose-1-arsenate = D-Ribose + Arsenite + (R)-Lipoic acid
